A drug

Properties:
Formula: C21H29NO
Exact mass: 311.2249
Mol weight: 311.4611

Efficacy:
Analgesic (narcotic), Opioid receptor agonist

Targets:
OPRM1

Pathways of the targets:
Neuroactive ligand-receptor interaction (hsa04080)
Morphine addiction (hsa05032)

Class:
Neuropsychiatric agent
DG01564  Opioid receptor agonist
DG01563  mu-Opioid receptor agonist
Analgesic
DG01984  Opioid analgesics

This drug is Betamethadol (INN).
KEGG drug D12675

Classification:
Drug groups > Neuropsychiatric agent > DG01564  Opioid receptor agonist > DG01563  mu-Opioid receptor agonist
Drug groups > Analgesic > DG01984  Opioid analgesics
Target-based classification of drugs > G Protein-coupled receptors > Rhodopsin family > Opioid > OPRM1
Narcotics and psychotropics in Japan [br08308.html] > Narcotics by Control Act Article 2 Table 1 (74 substances)

Cross-references:
CAS: 17199-55-2
